Data on one enzyme class from the literature (BRENDA) (part 3 of 49)
Reaction: endohydrolysis of (1->4)-beta-D-glucosidic linkages in cellulose, lichenin and cereal beta-D-glucans

Enzyme: EC 3.2.1.4: cellulase.
Protein:
- CelJ; Acetivibrio thermocellus, Acetivibrio thermocellus CelJ [Arai 2003]
- D-14; Thermothelomyces heterothallicus, Thermothelomyces heterothallicus D-14 [Sen 1982]
- DLG, N-24, or PAP115; Bacillus subtilis [Robson 1989]
- DSM 27729; Thermosipho sp. LD-2008 [Dipasquale 2014]
- F-2; Niallia circulans, Niallia circulans F-2 [Kim 1995]
- F40; Ruminococcus albus, Ruminococcus albus F40 [Robson 1989]
- Fresenius; Aspergillus fumigatus [Stewart 1988]
- GN1; Aspergillus terreus, Aspergillus terreus GN1 [Garg 1982]
- GenBank Accession: HQ630974; Minimidochium sp. TMS-2011 [Shrestha 2015]
- GenBank Accession: HQ630978; Chloridium sp. [Shrestha 2015]
- GenBank Accession: HQ631008; Dothideomycetes sp. [Shrestha 2015]
- GenBank Accession: HQ631009; Bipolaris sp. [Shrestha 2015]
- IBT 20888; Penicillium brasilianum, Penicillium brasilianum IBT 20888 [Jorgensen 2006]
- IFO31125; Aspergillus niger, Aspergillus niger IFO31125 [Akiba 1995]
- JA18; Bacillus subtilis, Bacillus subtilis JA18 [Wang 2009a]
- JAM-KU023; Salipaludibacillus agaradhaerens, Salipaludibacillus agaradhaerens JAM-KU023 [Hirasawa 2006]
- Japanese purple sea urchin; Mesocentrotus nudus [Okumura 2010]
- K-12; Bacillus cellulyticus K-12 [Lee 1999]
- KSM-N257; Niallia circulans, Niallia circulans KSM-N257 [Hakamada 2002]
- M23; Streptomyces sp., Streptomyces sp. M23 [Park 2001]
- MTCC 1764; Streptomyces albaduncus [Harchand 1997]
- Mill.; Solanum lycopersicum, Solanum lycopersicum Mill. [Real 2004]
- N-4; Bacillus sp. (in: Bacteria) N-4 [Robson 1989]
- N-4 (NK1); Bacillus sp. (in: Bacteria), Bacillus sp. (in: Bacteria) N-4 (NK1) [Nakamura 1991]
- NO. F-50; Aspergillus aculeatus, Aspergillus aculeatus NO. F-50 [Murao 1988]
- NRRL 26519; Mucor circinelloides, Mucor circinelloides NRRL 26519 [Saha 2004]
- No. 1139; Bacillus sp. (in: Bacteria) No. 1139, Bacillus sp. (in: Bacteria) [Robson 1989, Fukumori 1985]
- No. 1139; N-4; Bacillus sp. (in: Bacteria) [Robson 1989]
- QM 9414, mutant strain; Trichoderma viride, Trichoderma viride QM 9414 [Voragen 1988]
- QM6a; Trichoderma reesei, Trichoderma reesei QM6a [Schuelein 1988]
- QMB 482, ATCC 10011; Sporocytophaga myxococcoides [Goksoyr 1988]
- S85; Fibrobacter succinogenes, Fibrobacter succinogenes S85 [Forano 1994, Iyo 1996, Malburg 1997]
- S85; endoglucanase F; Fibrobacter succinogenes [Malburg 1997]
- Y-20; Robillarda sp., Robillarda sp. Y-20 [Yoshigi 1988, Uziie 1987]
- a filamentous bacterium, strain ATCC BAA-629, genes Tfu_1627, Tfu_1074, Tfu_2176, and Tfu_0901, encoding endo-1,4-beta-glucanases; Thermobifida fusca [Deng 2010]
- a low-molecular weight enzyme form and a high-molecular weight enzyme form; Trichoderma viride [Goksoyr 1980]
- aff. atroviride, GenBank Accession: HQ630969; aff. koningii, GenBank Accession: HQ630959; Trichoderma sp. [Shrestha 2015]
- aff. bassiana, GenBank Accession: HQ630968; Cordyceps sp. [Shrestha 2015]
- aff. bolleyi, GenBank Accession: HQ630981; Microdochium sp. [Shrestha 2015]
- aff. cladosporioides, GenBank Accession: HQ630971; Cladosporium sp. [Shrestha 2015]
- aff. fumigatus, GenBank Accession: HQ631021; Aspergillus sp. [Shrestha 2015]
- aff. glomerata, GenBank Accession: HQ630999; aff. herbarum, GenBank Accession: HQ630963; Phoma sp. [Shrestha 2015]
- aff. gramineum, GenBank Accession: HQ630973; Cephalosporium sp. [Shrestha 2015]
- aff. lignivora, GenBank Accession: HQ630984; Sporothrix sp. [Shrestha 2015]
- aff. minioluteum, GenBank Accession: HQ631007; Penicillium sp. [Shrestha 2015]
- aff. nigrum, GenBank Accession: HQ630972; Epicoccum sp. [Shrestha 2015]
- aff. oryzae, GenBank Accession: HQ630982; Nigrospora sp. [Shrestha 2015]
- aff. phaeospermum, GenBank Accession: HQ630967; aff. sacchari, GenBank Accession: HQ630961; Arthrinium sp. [Shrestha 2015]
- aff. pullans, GenBank Accession: HQ631013; Aureobasidium sp. [Shrestha 2015]
- aff. salmonis, GenBank Accession: HQ630990; aff. spinifera, GenBank Accession: HQ631027; Exophiala sp. [Shrestha 2015]
- aff. tenuissima, GenBank Accession: HQ630970; Alternaria sp. [Shrestha 2015]
- anaerobic fungal isolate, is purified from bovine rumen; Caecomyces sp. CR4 [Matsui 2008]
- bacterial consortium SV79, isolated from sediments from Great Basin hot springs, Nevada, USA; uncultured bacterium [Zhao 2014]
- cellulase I and II; Sporocytophaga myxococcoides [Goksoyr 1980]
- cellulase II-A and II-B; Trichoderma viride [Okada 1975a, Okada 1975b]
- cmc-1; Aspergillus oryzae, Aspergillus oryzae cmc-1 [Javed 2008]
- contains two different types of CMCases type I and II; Streptomyces ruber [El-Sersy 2010]
- cv. Moneymaker; Solanum lycopersicum [Karczmarek 2008]
- deletion variants CelEM1, CelEM2 and CelEM3; Acetivibrio thermocellus [Abdeev 2001]
- endoglucanase 1b and 2; Acetivibrio thermocellus [Halliwell 1989]
- endoglucanase A and B; Cellulomonas fimi [Robson 1989]
- endoglucanase E1, E2, and E5; Thermobifida fusca [Robson 1989]
- endoglucanase III; Ruminococcus albus [Watanabe 1992]
- endoglucanase Z and Y; Dickeya chrysanthemi [Robson 1989]
- enzyme form EGA, EGB, EGC and EGD; Acetivibrio thermocellus [Robson 1989]
- filamentous fungus, strain C-1, contains different cellulolytic enzymes; Talaromyces pinophilus [Prasetyo 2010]
- five endoglucanases; Sporotrichum pulverulentum [Goksoyr 1980]
- gene celF; Lachnoclostridium phytofermentans [Wilson 2009]
- gene cenA; Cellulomonas fimi [Cockburn 2010]
- gene egl3; Trichoderma reesei, Trichoderma reesei PC-3-7 [Rahman 2009b]
- hand-collected in buildings; Ctenolepisma longicaudatum [Pothula 2019]
- i.e. Polyporus tulipiferae; Irpex lacteus [Kanda 1980, Kanda 1976]
- i.e. Trichoderma reesei; Trichoderma reesei [Zanchetta 2018]
- in rabbit caecum; uncultured microorganism [Feng 2007]
- isolated from Siderastrea stellata tissue samples collected at Cabo Branco shore, Brasil; Bacillus sp. SR22 [Dos Santos 2018]
- isolated from a cellulose-degrading enrichment culture initiated from compost samples; Bacillus sp. (in: Bacteria), Bacillus sp. (in: Bacteria) DUSELR13, Geobacillus sp., Geobacillus sp. WSUCFI [Rastogi 2010]
- isolated from a compost metagenome; uncultured bacterium [Jensen 2018]
- isolated from cow dung compost; Aspergillus tubingensis, Aspergillus tubingensis NKBP-55 [Prajapati 2018]
- isolated from lime-applied garbage dumps; Klebsiella pneumoniae, Klebsiella pneumoniae SWU-27 [Ma 2015]
- isolated from rice bran; Aspergillus oryzae, Aspergillus oryzae ITCC-4857.01 [Begum 2009]
- isolated from the marine sponge Dendrilla nigra; Marinobacter sp., Marinobacter sp. MSI032 [Shanmughapriya 2009]
- isolates from hot spring water, sea water, soft wood, rice straw and cow dung; Aspergillus fumigatus [Jamroo 2015]
- most efficient producer of cellulase; Trichoderma citrinoviride [Chandra 2009]
- multifunctional cellulase activity with endo-beta-1,4-glucanase activity, RC 3.2.1.4, exo-beta-1,4-glucanase activity, EC 3.2.9.11, and endo-beta-1,4-xylanase activity, EC 3.2.1.8; Ampullaria crossean [Wang 2003]
- production of several endoglucanases, which are part of a cellulase complex termed cellulosome; Acetivibrio thermocellus [Ng 1988]
- sandfly, Phlebotomus papatasi, infected; Herpetomonas muscarum, Leishmania braziliensis, Leishmania donovani, Leishmania major, Leptomonas seymouri, Phytomonas davidi, Trypanosoma brucei brucei [Jacobson 2001, Jacobson 1997, Schlein 1998]
- strain NIAB 442 and its deoxyglucose- and streptomycin-resistant mutant 51 Smr; Cellulomonas biazotea, Cellulomonas biazotea NIAB 442 [Rajoka 2004]
- strain isolated from compost sample collected from Rohtak, Haryana, India; Thermothelomyces thermophilus [Bala 2016]
- strains QM6a and PC-3-7, genes egl1 and egl3; Trichoderma reesei [Rahman 2009a]
- the bacterium produces six structurally and functionally distinct cellulases: Cel9B, Cel6A, Cel6B, Cel9A, Cel5A, Cel48A; Thermobifida fusca [Batista 2011]
- var. cellulosa; Pseudomonas fluorescens [Yamane 1988, Yamane 1970]
- var. coprophile; Thermochaetoides thermophila [Ganju 1990]
- var. dissitum; Thermochaetoides thermophila [Goksoyr 1980, Maheshwari 2000]
- wild-type and catabolite respression resistant mutants CRRmt4 and CRRmt24; Pseudomonas fluorescens [Bakare 2005]
- A0A0C5H8Q7; Trichoderma atroviride [Huang 2017]
- A0A0F7Q1T8; Humicola insolens, Humicola insolens Y1 [Xu 2015b]
- A0A0F7TAS1; Alicyclobacillus vulcanalis [Boyce 2015]
- A0A0F7YYA5 (isolates of hyperthermophilic archaea from deep sea vents); uncultured bacterium [Leis 2015]
- A0A0H3V6E7 (A0A0H3V6E7: isolated from a metagenomic library of a long-term dry thermophilic methanogenic digester community; A0A0H3V6E7: isolated from a thermophilic methanogenic digester community); bacterium enrichment culture [Wang 2015]
- A0A0K2GVV7 (bifunctional CMCase and chitosanase, reactions of EC 3.2.1.4 and EC 3.2.16, respectively); Lysobacter enzymogenes, Lysobacter enzymogenes 521 [Saraihom 2016]
- A0A0K2RV92 (isoform BC-EG70a); Bellamya chinensis laeta, Bellamya chinensis laeta UM-2014 [Ueda 2016]
- A0A0M4FQ56; Photobacterium panuliri, Photobacterium panuliri DSM 27646 [Deep 2016]
- A0A0N7E7X2 (i.e. Aspergillus fischeri); Aspergillus fischeri, Aspergillus fischeri P1 [Liu 2015]
- A0A0N9GZK8; Paenibacillus sp. M33 [Kanchanadumkerng 2017]
- A0A0P0E6S3; Citrobacter farmeri [Bai 2016]
- A0A0U2D6P6; Nilaparvata lugens [Ji 2017]
- A0A1B5G0A1; Saccharolobus shibatae, Saccharolobus shibatae B12, Saccharolobus shibatae DSM 5389 [Boyce 2018]
- A0A1U7Q1U3; Talaromyces verruculosus [Merzlov 2015]
- A0A1U7Q1U3 (i.e. Penicillium verruculosum); Talaromyces verruculosus, Talaromyces verruculosus ATCC 10513, Talaromyces verruculosus CBS 388.48, Talaromyces verruculosus DSM 2263, Talaromyces verruculosus IMI 040039, Talaromyces verruculosus NRRL 1050 [Bashirova 2019]
- A0A1W5YNV1 (isolated from camel rumen); uncultured bacterium [Khalili Ghadikolaei 2018]
- A0A1W6R2C1; Stegonsporium opalus [Zheng 2018]
- A0A286Q5D2 (isolated from saline-alkaline lake soil); uncultured bacterium [Zhao 2018]
- A0A291I5R3; Geobacillus thermodenitrificans, Geobacillus thermodenitrificans T12 [Daas 2018]
- A0A2P1G1K5 (i.e. Eurotium herbariorum); Aspergillus glaucus, Aspergillus glaucus CCHA [Li 2018a]
- A0A2S0UGE4 (isolated from sediment); Paenibacillus sp. CAA11 [Kim 2018]
- A0A346PYQ5; uncultured bacterium [Schroeder 2018]
- A0A3Q9CZQ1 (from a shallow marine hydrothermal vent from Vulcano Island); uncultured archaeon [Suleiman 2019]
- A0A6B9PSM8 (from the soils of Ferula asafoetida distribution area); uncultured bacterium [Zhao 2021]
- A0A6N4SQE8, A0A6N4ST27 (A0A6N4SQE8: isoform Cel9C; A0A6N4ST27: isoform Cel5B); Cytophaga hutchinsonii, Cytophaga hutchinsonii ATCC 33406 [Zhu 2016]
- A4UU22; Cryptococcus sp. S-2 [Thongekkaew 2008]
- A7UGD9 (BCC18080); Syncephalastrum racemosum, Syncephalastrum racemosum BCC18080 [Wonganu 2008]
- A8CYP6; Teleogryllus emma [Chen 2018b]
- B7UAM4 (isolated from the longtime-thermal compost containing rich cellulose materials in a factory of Zhengzhou in China, gene celI15); Bacillus subtilis, Bacillus subtilis I15 [Yang 2010]
- bcsZ (P37651); Escherichia coli [Lin 2016]
- bgl7A (D2DRB6) (acidophilic fungus, CGMCC 2500, gene bgl7A); Bispora sp. MEY-1 [Luo 2010]
- Bx-eng-3 (Q6BCL3), Bx-eng-2 (Q6BCL7), Bx-eng-1 (Q6BCM1); Bursaphelenchus xylophilus [Shibuya 2008]
- C7FFK1; Xanthomonas sp. EC102 [Woo 2014]
- cbh1 (P62694); Trichoderma reesei [Qi 2014]
- cbh1 (Q8TFL9); Rasamsonia emersonii [Voutilainen 2010, Wolski 2016]
- cbhII (Q02321); Phanerodontia chrysosporium [Ito 2013]
- Cel16 (Q9STD9); Brassica napus [Molhoj 2001]
- cel28a (X5CIW4) (rumen microbial metagenome library of goat rumen microorganisms); uncultured microorganism [Cheng 2016]

References:
[Stewart 1988] Stewart, J.C.; Heptinstall, J. Cellulase and hemicellulase from Aspergillus fumigatus Fresenius (1988), Methods Enzymol., 160, 264-274.
[Voragen 1988] Voragen, A.G.J.; Beldman, G.; Rombouts, F.M. Cellulases of a mutant strain of Trichoderma viride QM 9414 (1988), Methods Enzymol., 160, 243-251.
[Murao 1988] Murao, S.; Sakamoto, R.; Arai, M. Cellulases of Aspergillus aculeatus (1988), Methods Enzymol., 160, 274-299.
[Jacobson 2001] Jacobson, R.L.; Schlein, Y.; Eisenberger, C.L. The biological function of sand fly and Leishmania glycosidases (2001), Med. Microbiol. Immunol., 190, 51-55.
[Forano 1994] Forano, E.; Broussolle, V.; Gaudet, G.; Bryant, J.A. Molecular cloning, expression, and characterization of a new endoglucanase gene from Fibrobacter succinogenes S85 (1994), Curr. Microbiol., 28, 7-14.
[Halliwell 1989] Halliwell, G.; Halliwell, N. Cellulolytic enzyme components of the cellulase complex of Clostridium thermocellum (1989), Biochim. Biophys. Acta, 992, 223-229.
[Robson 1989] Robson, L.M.; Chambliss, G.H. Cellulases of bacterial origin (1989), Enzyme Microb. Technol., 11, 626-644.
[Schuelein 1988] Schuelein, M. Cellulases of Trichoderma reesei (1988), Methods Enzymol., 160, 234-242.
[Yamane 1988] Yamane, K.; Suzuki, H. Cellulases of Pseudomonas fluorescens var. cellulosa (1988), Methods Enzymol., 160, 200-210.
[Ng 1988] Ng, T.K.; Zeikus, J.G. Endoglucanase from Clostridium thermocellum (1988), Methods Enzymol., 160, 351-355.
[Goksoyr 1988] Goksoyr, J. Cellulases from Sporocytophaga myxococcoides (1988), Methods Enzymol., 160, 338-342.
[Yoshigi 1988] Yoshigi, N.; Taniguchi, H.; Sasaki, T. Purification and properties of a new endo-cellulase from Robillarda sp. Y-20 (1988), Agric. Biol. Chem., 52, 1389-1396.
[Uziie 1987] Uziie, M.; Sasaki, T. Purification and properties of cellulase enzymes from Robillarda sp. Y-20 (1987), Enzyme Microb. Technol., 9, 459-465.
[Iyo 1996] Iyo, A.H.; Forsberg, C.W. Endoglucanase from Fibrobacter succinogenes S85 belongs to a class of enzymes characterized by a basic C-terminal domain (1996), Can. J. Microbiol., 42, 934-943.
[Fukumori 1985] Fukumori, F.; Kudo, T.; Horikoshi, K. Purification and properties of a cellulase from alkalophilic Bacillus sp. No. 1139 (1985), J. Gen. Microbiol., 131, 3339-3345.
[Sen 1982] Sen, S.; Abraham, T.K.; Chakrabarty, S.L. Characteristics of the cellulase produced by Myceliophthora thermophila D-14 (1982), Can. J. Microbiol., 28, 271-277.
[Garg 1982] Garg, S.K.; Neelakantan, S. Studies on the properties of cellulase enzyme from Aspergillus terreus GN1 (1982), Biotechnol. Bioeng., 24, 737-742.
[Goksoyr 1980] Goksoyr, J.; Eriksen, J. Cellulases (1980), Econ. Microbiol., 5, 283-330.
[Kanda 1980] Kanda, T.; Wakabayashi, K.; Nisizawa, K. Purification and properties of a lower-molecular-weight endo-cellulase from Irpex lacteus (Polyporus tulipiferae) (1980), J. Biochem., 87, 1625-1634.
[Okada 1975a] Okada, G. Enzymatic studies on a cellulase system of Trichoderma viride. II. Purification and properties of two cellulases (1975), J. Biochem., 77, 33-42.
[Okada 1975b] Okada, G.; Nisizawa, K. Enzymatic studies on a cellulase system of Trichoderma viride. III. Transglycosylation properties of two cellulase components of random type (1975), J. Biochem., 78, 297-306.
[Kanda 1976] Kanda, T.; Wakabayashi, K.; Nisizawa, K. Purification and properties of an endo-cellulase of avicelase type from Irpex lacteus (Polyporus tulipiferae) (1976), J. Biochem., 79, 977-988.
[Yamane 1970] Yamane, K.; Suzuki, H.; Nisizawa, K. Purification and properties of extracellular and cell-bound cellulase components of Pseudomonas fluorescens var. cellulosa (1970), J. Biochem., 67, 19-35.
[Harchand 1997] Harchand, R.K.; Singh, S. Characterization of cellulase complex of Streptomyces albaduncus (1997), Basic Microbiol., 37, 93-103.
[Lee 1999] Lee, T.K.; Kim, C.H. Molecular cloning and expression of an endo-beta-1,4-D-glucanase I (avicelase I) gene from Bacillus cellulolyticus K-12 and characterization of the recombinant enzyme (1999), Appl. Biochem. Biotechnol., 80, 121-125.
[Watanabe 1992] Watanabe, Y.; Moriyama, R.; Matsuda, T.; Shimizu, S.; Ohmiya, K. Purification and properties of the endo-1,4-beta-glucanase III from Ruminococcus albus (1992), J. Ferment. Bioeng., 73, 54-57.
[Kim 1995] Kim, C.H. Characterization and substrate specificity of an endo-beta-1,4-D-glucanase I (avicelase I) from an extracellular multienzyme complex of Bacillus circulans (1995), Appl. Environ. Microbiol., 61, 959-965.
[Malburg 1997] Malburg, S.R.C.; Malburg, L.M.; Liu, T.; Iyo, A.H.; Forsberg, C.W. Catalytic properties of the cellulose-binding endoglucanase F from Fibrobacter succinogenes S85 (1997), Appl. Environ. Microbiol., 63, 2449-2453.
[Akiba 1995] Akiba, S.; Kimura, Y.; Yamamoto, K.; Kumagai, H. Purification and characterization of a protease-resistant cellulase from Aspergillus niger (1995), J. Ferment. Bioeng., 79, 125-130.
[Nakamura 1991] Nakamura, A.; Fukumori, F.; Horinouchi, S.; Masaki, H.; Kudo,T.; Uozumi, T.; Horikoshi, K.; Beppu, T. Construction and characterization of the chimeric enzymes between the Bacillus subtilis cellulase and an alkalophilic Bacillus cellulase (1991), J. Biol. Chem., 266, 1579-1583.
[Jacobson 1997] Jacobson, R.L.; Schlein, Y. Cellulase activity of Leishmania major in the sandfly cector and in culture (1997), J. Eukaryot. Microbiol., 44, 216-219.
[Schlein 1998] Schlein, Y.; Jacobson, R.L. Cellulae enzymes and the evolution of tryposomatids (1998), Digging for Pathogens, Ancient Emerging Diseases. Their Evolutionary, Anthropological and Archaeological Context (Greenblatt, C. L. , ed. ), , 117-133.
[Park 2001] Park, C.s.; Kawaguchi, T.; Sumitani, J.i.; Arai, M. Purification and characterization of cellulases (CBH I and EGL 1) produced by thermophilic microorganism Streptomyces sp. M23 (2001), Appl. Biol. Sci., 7, 27-35.
[Abdeev 2001] Abdeev, R.M.; Goldenkova, I.V.; Musiychuk, K.A.; Piruzian, E.S. Exploring the properties of thermostable Clostridium thermocellum cellulase CelE for the purpose of its expression in plants (2001), Biochemistry, 66, 808-813.
[Hakamada 2002] Hakamada, Y.; Endo, K.; Takizawa, S.; Kobayashi, T.; Shirai, T.; Yamane, T.; Ito, S. Enzymatic properties, crystallization, and deduced amino acid sequence of an alkaline endoglucanase from Bacillus circulans (2002), Biochim. Biophys. Acta, 1570, 174-180.
[Arai 2003] Arai, T.; Araki, R.; Tanaka, A.; Karita, S.; Kimura, T.; Sakka, K.; Ohmiya, K. Characterization of a cellulase containing a family 30 carbohydrate-binding module (CBM) derived from Clostridium thermocellum CelJ: importance of the CBM to cellulose hydrolysis (2003), J. Bacteriol., 185, 504-512.
[Molhoj 2001] Molhoj, M.; Ulvskov, P.; Dal Degan, F. Characterization of a functional soluble form of a Brassica napus membrane-anchored endo-1,4-beta-glucanase heterologously expressed in Pichia pastoris (2001), Plant Physiol., 127, 674-684.
[Wang 2003] Wang, J.; Ding, M.; Li, Y.H.; Chen, Q.X.; Xu, G.J.; Zhao, F.K. A monovalent anion affected multi-functional cellulase EGX from the mollusca,Ampullaria crossean (2003), Protein Expr. Purif., 31, 108-114.
[Bakare 2005] Bakare, M.K.; Adewale, I.O.; Ajayi, A.; Shonukan, O.O. Purification and characterization of cellulase from the wild-type and two improved mutants of Pseudomonas fluorescens (2005), Afr. J. Biotechnol., 4, 898-904.
[Rajoka 2004] Rajoka, M.I.; Ashraf, Y.; Khalid, A.M. Kinetic of improved production and carboxymethyl cellulose hydrolysis by an endo-glucanase from a derepressed mutant of Cellulomonas biazotea (2004), Biotechnol. Lett., 26, 1329-1333.
[Jorgensen 2006] Jorgensen, H.; Olsson, L. Production of cellulases by Penicillium brasilianum IBT 20888 - effect of substrate on hydrolytic performance (2006), Enzyme Microb. Technol., 38, 381-390.
[Real 2004] Real, M.D.; Company, P.; Garcia-Agustin, P.; Bennett, A.B.; Gonzalez-Bosch, C. Characterization of tomato endo-beta-1,4-glucanase Cel1 protein in fruit during ripening and after fungal infection (2004), Planta, 220, 80-86.
[Saha 2004] Saha, B.C. Production, purification and properties of endoglucanase from a newly isolated strain of Mucor circinelloides (2004), Proc. Biochem., 39, 1871-1876.
[Hirasawa 2006] Hirasawa, K.; Uchimura, K.; Kashiwa, M.; Grant, W.D.; Ito, S.; Kobayashi, T.; Horikoshi, K. Salt-activated endoglucanase of a strain of alkaliphilic Bacillus agaradhaerens (2006), Antonie van Leeuwenhoek, 89, 211-219.
[Feng 2007] Feng, Y.; Duan, C.J.; Pang, H.; Mo, X.C.; Wu, C.F.; Yu, Y.; Hu, Y.L.; Wei, J.; Tang, J.L.; Feng, J.X. Cloning and identification of novel cellulase genes from uncultured microorganisms in rabbit cecum and characterization of the expressed cellulases (2007), Appl. Microbiol. Biotechnol., 75, 319-328.
[Wonganu 2008] Wonganu, B.; Pootanakit, K.; Boonyapakron, K.; Champreda, V.; Tanapongpipat, S.; Eurwilaichitr, L. Cloning, expression and characterization of a thermotolerant endoglucanase from Syncephalastrum racemosum (BCC18080) in Pichia pastoris (2008), Protein Expr. Purif., 58, 78-86.
[Javed 2008] Javed, M.R.; Rashid, M.H.; Nadeem, H.; Riaz, M.; Perveen, R. Catalytic and Thermodynamic Characterization of Endoglucanase (CMCase) from Aspergillus oryzae cmc-1 (2008), Appl. Biochem. Biotechnol., 157, 483-497.
[Wang 2009a] Wang, Y.; Yuan, H.; Wang, J.; Yu, Z. Truncation of the cellulose binding domain improved thermal stability of endo-beta-1,4-glucanase from Bacillus subtilis JA18 (2009), Biores. Technol., 100, 345-349.
[Shibuya 2008] Shibuya, H.; Kikuchi, T. Purification and characterization of recombinant endoglucanases from the pine wood nematode Bursaphelenchus xylophilus (2008), Biosci. Biotechnol. Biochem., 72, 1325-1332.
[Matsui 2008] Matsui, H.; Ban-Tokuda, T. Studies on carboxymethyl cellulase and xylanase activities of anaerobic fungal isolate CR4 from the bovine rumen (2008), Curr. Microbiol., 57, 615-619.
[Chandra 2009] Chandra, M.; Kalra, A.; Sharma, P.K.; Sangwan, R.S. Cellulase production by six Trichoderma spp. fermented on medicinal plant processings (2009), J. Ind. Microbiol. Biotechnol., 36, 605-609.
[Karczmarek 2008] Karczmarek, A.; Fudali, S.; Lichocka, M.; Sobczak, M.; Kurek, W.; Janakowski, S.; Roosien, J.; Golinowski, W.; Bakker, J.; Goverse, A.; Helder, J. Expression of two functionally distinct plant endo-beta-1,4-glucanases is essential for the compatible interaction between potato cyst nematode and its hosts (2008), Mol. Plant Microbe Interact., 21, 791-798.
[Thongekkaew 2008] Thongekkaew, J.; Ikeda, H.; Masaki, K.; Iefuji, H. An acidic and thermostable carboxymethyl cellulase from the yeast Cryptococcus sp. S-2: purification, characterization and improvement of its recombinant enzyme production by high cell-density fermentation of Pichia pastoris (2008), Protein Expr. Purif., 60, 140-146.
[Prasetyo 2010] Prasetyo, J.; Sumita, S.; Okuda, N.; Park, E.Y. Response of cellulase activity in pH-controlled cultures of the filamentous fungus Acremonium cellulolyticus (2010), Appl. Biochem. Biotechnol., 162, 52-61.
[Shanmughapriya 2009] Shanmughapriya, S.; Kiran, G.S.; Selvin, J.; Thomas, T.A.; Rani, C. Optimization, purification, and characterization of extracellular mesophilic alkaline cellulase from sponge-associated Marinobacter sp. MSI032 (2009), Appl. Biochem. Biotechnol., 162, 625-640.
[Rahman 2009a] Rahman, Z.; Shida, Y.; Furukawa, T.; Suzuki, Y.; Okada, H.; Ogasawara, W.; Morikawa, Y. Evaluation and characterization of Trichoderma reesei cellulase and xylanase promoters (2009), Appl. Microbiol. Biotechnol., 82, 899-908.
[Luo 2010] Luo, H.; Yang, J.; Yang, P.; Li, J.; Huang, H.; Shi, P.; Bai, Y.; Wang, Y.; Fan, Y.; Yao, B. Gene cloning and expression of a new acidic family 7 endo-beta-1,3-1,4-glucanase from the acidophilic fungus Bispora sp. MEY-1 (2010), Appl. Microbiol. Biotechnol., 85, 1015-1023.
[Deng 2010] Deng, Y.; Fong, S.S. Influence of culture aeration on the cellulase activity of Thermobifida fusca (2010), Appl. Microbiol. Biotechnol., 85, 965-974.
[Okumura 2010] Okumura, F.; Kameda, H.; Ojima, T.; Hatakeyama, S. Expression of recombinant sea urchin cellulase SnEG54 using mammalian cell lines (2010), Biochem. Biophys. Res. Commun., 395, 352-355.
[Cockburn 2010] Cockburn, D.W.; Vandenende, C.; Clarke, A.J. Modulating the pH-activity profile of cellulase by substitution: replacing the general base catalyst aspartate with cysteinesulfinate in cellulase A from Cellulomonas fimi (2010), Biochemistry, 49, 2042-2050.
[Rahman 2009b] Rahman, Z.; Shida, Y.; Furukawa, T.; Suzuki, Y.; Okada, H.; Ogasawara, W.; Morikawa, Y. Application of Trichoderma reesei cellulase and xylanase promoters through homologous recombination for enhanced production of extracellular beta-glucosidase I (2009), Biosci. Biotechnol. Biochem., 73, 1083-1089.
[Begum 2009] Begum, F.; Absar, N.; Alam, M. Purification and characterization of extracellular cellulase from A. oryzae ITCC-4857.01 (2009), J. Appl. Sci. Res., 5, 1646-1651.
[Yang 2010] Yang, D.; Weng, H.; Wang, M.; Xu, W.; Li, Y.; Yang, H. Cloning and expression of a novel thermostable cellulase from newly isolated Bacillus subtilis strain I15 (2010), Mol. Biol. Rep., 37, 1923-1929.
[Wilson 2009] Wilson, D.B. The first evidence that a single cellulase can be essential for cellulose degradation in a cellulolytic microorganism (2009), Mol. Microbiol., 74, 1287-1288.
[El-Sersy 2010] El-Sersy, N.; Abd-Elnaby, H.; Abou-Elela, G.; Ibrahim, H.; El-Toukhy, N. Optimization, economization and characterization of cellulase produced by marine Streptomyces ruber (2010), Afr. J. Biotechnol., 9, 6355-6364.
[Rastogi 2010] Rastogi, G.; Bhalla, A.; Adhikari, A.; Bischoff, K.M.; Hughes, S.R.; Christopher, L.P.; Sani, R.K. Characterization of thermostable cellulases produced by Bacillus and Geobacillus strains (2010), Biores. Technol., 101, 8798-8806.
[Batista 2011] Batista, P.R.; Costa, M.G.; Pascutti, P.G.; Bisch, P.M.; de Souza, W. High temperatures enhance cooperative motions between CBM and catalytic domains of a thermostable cellulase: mechanism insights from essential dynamics (2011), Phys. Chem. Chem. Phys., 13, 13709-13720.
[Dipasquale 2014] Dipasquale, L.; Romano, I.; Picariello, G.; Calandrelli, V.; Lama, L. Characterization of a native cellulase activity from an anaerobic thermophilic hydrogen-producing bacterium Thermosipho sp. strain 3 (2014), Ann. Microbiol., 64, 1493-1503.
[Qi 2014] Qi, F.; Zhang, W.; Zhang, F.; Chen, G.; Liu, W Deciphering the effect of the different N-glycosylation sites on the secretion, activity, and stability of cellobiohydrolase I from Trichoderma reesei (2014), Appl. Environ. Microbiol., 80, 3962-3971.
[Boyce 2015] Boyce, A.; Walsh, G. Characterisation of a novel thermostable endoglucanase from Alicyclobacillus vulcanalis of potential application in bioethanol production (2015), Appl. Microbiol. Biotechnol., 99, 7515-7525.
[Bala 2016] Bala, A.; Singh, B. Cost-effective production of biotechnologically important hydrolytic enzymes by Sporotrichum thermophile (2016), Bioprocess Biosyst. Eng., 39, 181-191.
[Leis 2015] Leis, B.; Heinze, S.; Angelov, A.; Pham, V.T.; Thuermer, A.; Jebbar, M.; Golyshin, P.N.; Streit, W.R.; Daniel, R.; Liebl, W. Functional screening of hydrolytic activities reveals an extremely thermostable cellulase from a deep-sea archaeon (2015), Front. Bioeng. Biotechnol., 3, 95.
[Wang 2015] Wang, M.; Lai, G.L.; Nie, Y.; Geng, S.; Liu, L.; Zhu, B.; Shi, Z.; Wu, X.L. Synergistic function of four novel thermostable glycoside hydrolases from a long-term enriched thermophilic methanogenic digester (2015), Front. Microbiol., 6, 509.
[Ma 2015] Ma, Z.; Tang, J.; Lan, X.; Wen, H.; Chen, Q.; Li, T.; Xu, J.; Li, C.; Zhou, Z. Isolation of a thermostable alkaline cellulase-producing bacterium strain from a garbage dump (2015), Int. J. Agric. Biol., 17, 625-630.
[Zhao 2014] Zhao, C.; Deng, Y.; Wang, X.; Li, Q.; Huang, Y.; Liu, B. Identification and characterization of an anaerobic ethanol-producing cellulolytic bacterial consortium from Great Basin hot springs with agricultural residues and energy crops (2014), J. Microbiol. Biotechnol., 24, 1280-1290.
[Jamroo 2015] Jamroo, N.; Umor, N.; Kamsan, K. Isolation and screening of thermo-stable cellulase enzyme fungal producer at different temperature (2015), Malaysian J. Anal. Sci., 19, 860-865.
[Xu 2015b] Xu, X.; Li, J.; Zhang, W.; Huang, H.; Shi, P.; Luo, H.; Liu, B.; Zhang, Y., Zhang, Z., Fan, Y.; Yao, B. A neutral thermostable beta-1,4-glucanase from Humicola insolens Y1 with potential for applications in various industries (2015), PLoS One, 10, e0124925.
[Liu 2015] Liu, Y.; Dun, B.; Shi, P.; Ma, R.; Luo, H.; Bai, Y.; Xie, X.; Yao, B. A novel GH7 endo-beta-1,4-glucanase from Neosartorya fischeri P1 with good thermostability, broad substrate specificity and potential application in the brewing industry (2015), PLoS ONE, 10, e0137485.
[Woo 2014] Woo, M.H.; Chang, Y.H.; Lee, H.S.; Pak, P.J.; Kim, J.S.; Chung, N. First thermostable endo-beta-1,4-glucanase from newly isolated Xanthomonas sp. EC102 (2014), Protein J., 33, 110-117.
[Shrestha 2015] Shrestha, P.; Ibanez, A.B.; Bauer, S.; Glassman, S.I.; Szaro, T.M.; Bruns, T.D.; Taylor, J,W. Fungi isolated from Miscanthus and sugarcane: biomass conversion, fungal enzymes, and hydrolysis of plant cell wall polymers (2015), Biotechnol. Biofuels, 8, 38.
[Ganju 1990] Ganju, R. K.; S. K. Murthy; P. J., Vithayathil Purification and functional characteristics of an endocellulase from Chaetomium thermophile var. coprophile (1990), Carbohydr. Res., 197, 245-255.
[Maheshwari 2000] Maheshwari, R.; Bharadwaj, G.; Bhat, M.K. Thermophilic fungi: their physiology and enzymes (2000), Microbiol. Mol. Biol. Rev., 64, 461-488.
[Merzlov 2015] Merzlov, D.A.; Zorov, I.N.; Dotsenko, G.S.; Denisenko, Y.A.; Rozhkova, A.M.; Satrutdinov, A.D.; Rubtsova, E.A.; Kondratieva, E.G.; Sinitsyn, A.P. Properties of enzyme preparations and homogeneous enzymes - endoglucanases EG2 Penicillium verruculosum and LAM Myceliophthora thermophila (2015), Biochemistry (Moscow), 80, 473-482 .
[Voutilainen 2010] Voutilainen, S.; Murray, P.; Tuohy, M.; Koivula, A. Expression of Talaromyces emersonii cellobiohydrolase Cel7A in Saccharomyces cerevisiae and rational mutagenesis to improve its thermostability and activity (2010), Protein Eng. Des. Sel., 23, 69-79 .
[Ito 2013] Ito, Y.; Ikeuchi, A.; Imamura, C. Advanced evolutionary molecular engineering to produce thermostable cellulase by using a small but efficient library (2013), Protein Eng. Des. Sel., 26, 73-79 .
[Wolski 2016] Wolski, P.; Dana, C.; Clark, D.; Blanch, H. Engineering ionic liquid-tolerant cellulases for biofuels production (2016), Protein Eng. Des. Sel., 29, 117-122 .
[Saraihom 2016] Saraihom, S.; Kobayashi, D.; Lotrakul, P.; Prasongsuk, S.; Eveleigh, D.; Punnapayak, H. First report of a tropical Lysobacter enzymogenes producing bifunctional endoglucanase activity towards carboxymethylcellulose and chitosan (2016), Ann. Microbiol., 66, 907-919 .
[Deep 2016] Deep, K.; Poddar, A.; Das, S. Cloning, overexpression, and characterization of halostable, solvent-tolerant novel beta-endoglucanase from a marine bacterium Photobacterium panuliri LBS5T (DSM 27646T) (2016), Appl. Biochem. Biotechnol., 178, 695-709 .
[Huang 2017] Huang, X.M.; Li, Q.Q.; Chen, X.L.; Fan, J.X.; Xu, X.H.; Sun, X.D.; Li, D.Y.; Zhao, H.X. Expression and characteristics of an endoglucanase from Trichoderma atroviride (TaEGII) in Saccharomyces cerevisiae (2017), Appl. Biochem. Biotechnol., 182, 1158-1170 .
[Zhu 2016] Zhu, Y.; Han, L.; Hefferon, K.L.; Silvaggi, N.R.; Wilson, D.B.; McBride, M.J. Periplasmic Cytophaga hutchinsonii endoglucanases are required for use of crystalline cellulose as the sole source of carbon and energy (2016), Appl. Environ. Microbiol., 82, 4835-4845 .
[Lin 2016] Lin, L.; Fu, C.; Huang, W. Improving the activity of the endoglucanase, Cel8M from Escherichia coli by error-prone PCR (2016), Enzyme Microb. Technol., 86, 52-58 .
[Kanchanadumkerng 2017] Kanchanadumkerng, P.; Sakka, M.; Sakka, K.; Wiwat, C. Characterization of endoglucanase from Paenibacillus sp. M33, a novel isolate from a freshwater swamp forest (2017), J. Basic Microbiol., 57, 121-131 .
[Ueda 2016] Ueda, M.; Maruyama, T.; Kawasaki, K.; Nakazawa, M.; Sakaguchi, M. Purification, characterization, and gene cloning of a cold-adapted endo-1,4-beta-glucanase from Bellamya chinensis laeta (2016), Mol. Biotechnol., 58, 241-250 .
[Bai 2016] Bai, X.; Yuan, X.; Wen, A.; Li, J.; Bai, Y.; Shao, T. Cloning, expression and characterization of a cold-adapted endo-1, 4-beta-glucanase from Citrobacter farmeri A1, a symbiotic bacterium of Reticulitermes labralis (2016), PeerJ, 2016, e2679 .
[Ji 2017] Ji, R.; Ye, W.; Chen, H.; Zeng, J.; Li, H.; Yu, H.; Li, J.; Lou, Y. A salivary endo-beta-1,4-glucanase acts as an effector that enables the brown planthopper to feed on rice (2017), Plant Physiol., 173, 1920-1932 .
[Cheng 2016] Cheng, J.; Huang, S.; Jiang, H.; Zhang, Y.; Li, L.; Wang, J.; Fan, C. Isolation and characterization of a non-specific endoglucanase from a metagenomic library of goat rumen (2016), World J. Microbiol. Biotechnol., 32, 1-8 .
[Zheng 2018] Zheng, F.; Vermaas, J.; Zheng, J.; Wang, Y.; Tu, T.; Wang, X.; Xie, X.; Yao, B.; Beckham, G.; Luo, H. Activity and thermostability of GH5 endoglucanase chimeras from mesophilic and thermophilic parents (2018), Appl. Environ. Microbiol., 85, e02079-18 .
[Suleiman 2019] Suleiman, M.; Schroeder, C.; Klippel, B.; Schaefers, C.; Krueger, A.; Antranikian, G. Extremely thermoactive archaeal endoglucanase from a shallow marine hydrothermal vent from Vulcano Island (2019), Appl. Microbiol. Biotechnol., 103, 1267-1274 .
[Prajapati 2018] Prajapati, B.P.; Kumar Suryawanshi, R.; Agrawal, S.; Ghosh, M.; Kango, N. Characterization of cellulase from Aspergillus tubingensis NKBP-55 for generation of fermentable sugars from agricultural residues (2018), Biores. Technol., 250, 733-740 .
[Zanchetta 2018] Zanchetta, A.; Dos Santos, A.C.F.; Ximenes, E.; da Costa Carreira Nunes, C.; Boscolo, M.; Gomes, E.; Ladisch, M.R. Temperature dependent cellulase adsorption on lignin from sugarcane bagasse (2018), Biores. Technol., 252, 143-149 .
[Daas 2018] Daas, M.J.A.; Nijsse, B.; van de Weijer, A.H.P.; Groenendaal, B.W.A.J.; Janssen, F.; van der Oost, J.; van Kranenburg, R. Engineering Geobacillus thermodenitrificans to introduce cellulolytic activity; expression of native and heterologous cellulase genes (2018), BMC Biotechnol., 18, 42 .
[Khalili Ghadikolaei 2018] Khalili Ghadikolaei, K.; Gharechahi, J.; Haghbeen, K.; Akbari Noghabi, K.; Hosseini Salekdeh, G.; Shahbani Zahiri, H. A cold-adapted endoglucanase from camel rumen with high catalytic activity at moderate and low temperatures an anomaly of truly cold-adapted evolution in a mesophilic environment (2018), Extremophiles, 22, 315-326 .
[Li 2018a] Li, Z.; Pei, X.; Zhang, Z.; Wei, Y.; Song, Y.; Chen, L.; Liu, S.; Zhang, S.H. The unique GH5 cellulase member in the extreme halotolerant fungus Aspergillus glaucus CCHA is an endoglucanase with multiple tolerance to salt, alkali and heat prospects for straw degradation applications (2018), Extremophiles, 22, 675-685 .
[Chen 2018b] Chen, C.C.; Gao, G.J.; Kao, A.L.; Tsai, Z.C. Bi-functional fusion enzyme (EG-M-Xyn)EG-M-Xyn displaying endoglucanase and xylanase activities and its utility in improving lignocellulose degradation (2018), Int. J. Biol. Macromol., 111, 722-729 .
[Zhao 2018] Zhao, J.; Guo, C.; Zhang, L.; Tian, C. Biochemical and functional characterization of a novel thermoacidophilic, heat and halo-ionic liquids tolerant endo-beta-1,4-glucanase from saline-alkaline lake soil microbial metagenomic DNA (2018), Int. J. Biol. Macromol., 118, 1035-1044 .
[Bashirova 2019] Bashirova, A.; Pramanik, S.; Volkov, P.; Rozhkova, A.; Nemashkalov, V.; Zorov, I.; Gusakov, A.; Sinitsyn, A.; Schwaneberg, U.; Davari, M.D. Disulfide bond engineering of an endoglucanase from Penicillium verruculosum to improve its thermostability (2019), Int. J. Mol. Sci., 20, E1602 .
[Kim 2018] Kim, E.S.; Kim, B.S.; Kim, K.Y.; Woo, H.M.; Lee, S.M.; Um, Y. Aerobic and anaerobic cellulose utilization by Paenibacillus sp. CAA11 and enhancement of its cellulolytic ability by expressing a heterologous endoglucanase (2018), J. Biotechnol., 268, 21-27 .
[Dos Santos 2018] Dos Santos, Y.Q.; de Veras, B.O.; de Franca, A.F.J.; Gorlach-Lira, K.; Velasques, J.; Migliolo, L.; Dos Santos, E.A. A new salt-tolerant thermostable cellulase from a marine Bacillus sp. strain (2018), J. Microbiol. Biotechnol., 28, 1078-1085 .
[Boyce 2018] Boyce, A.; Walsh, G. Expression and characterisation of a thermophilic endo-1,4-beta-glucanase from Sulfolobus shibatae of potential industrial application (2018), Mol. Biol. Rep., 45, 2201-2211 .
[Jensen 2018] Jensen, M.S.; Fredriksen, L.; MacKenzie, A.K.; Pope, P.B.; Leiros, I.; Chylenski, P.; Williamson, A.K.; Christopeit, T.; Ostby, H.; Vaaje-Kolstad, G.; Eijsink, V.G.H. Discovery and characterization of a thermostable two-domain GH6 endoglucanase from a compost metagenome (2018), PLoS ONE, 13, e0197862 .
[Pothula 2019] Pothula, R.; Shirley, D.; Perera, O.P.; Klingeman, W.E.; Oppert, C.; Abdelgaffar, H.M.Y.; Johnson, B.R.; Jurat-Fuentes, J.L. The digestive system in Zygentoma as an insect model for high cellulase activity (2019), PLoS ONE, 14, e0212505 .
[Schroeder 2018] Schroeder, C.; Burkhardt, C.; Busch, P.; Schirrmacher, G.; Claren, J.; Antranikian, G. Characterization of a theme C glycoside hydrolase family 9 endo-beta-glucanase from a biogas reactor metagenome (2018), Protein J., 37, 454-460 .
[Zhao 2021] Zhao, X.; Liu, L.; Deng, Z.; Liu, S.; Yun, J.; Xiao, X.; Li, H. Screening, cloning, enzymatic properties of a novel thermostable cellulase enzyme, and its potential application on water hyacinth utilization (2021), Int. Microbiol., 24, 337-349.